MNXR133219: peroxidase

Reaction: o-toluidine (MNXM65857) + H2O2 (MNXM732620) = Acceptor (MNXM8975) + 2 H2O (WATER)
Not balanced or not checked.
Compounds:
- o-toluidine (MNXM65857; chebi:66892), C7H9N, charge 0, SMILES CC1=CC=CC=C1N
- H2O2 (MNXM732620; chebi:16240), H2O2, charge 0, SMILES [H]OO[H]
- Acceptor (MNXM8975; keggC:C00028)
- H2O (WATER; mnx:WATER), H2O, charge 0, SMILES [H]O[H]
EC numbers: 1.11.1.7 (peroxidase)

The same reaction in each source database:
- SABIO-RK 7135: H2O2 + o-Toluidine = 2 H2O + Oxidized donor
